# 7-alpha-hydroxycholest-4-en-3-one 12-alpha-hydroxylase (gene CYP8B1, UniProt O88962, HMDBP12357); also called 7-alpha-hydroxy-4-cholesten-3-one 12-alpha-hydroxylase, CYPVIIIB1, Cytochrome P450 8B1, Sterol 12-alpha-hydroxylase

Organism: Mus musculus
EC: 1.14.14.139
Specific function: A cytochrome P450 monooxygenase involved in primary bile acid biosynthesis. Catalyzes the 12alpha-hydroxylation of 7alpha-hydroxy-4-cholesten-3-one, an intermediate metabolite in cholic acid biosynthesis (By similarity). Controls biliary balance of cholic acid and chenodeoxycholic acid, ultimately regulating the intestinal absorption of dietary lipids (PubMed:12393855, PubMed:28377401). Mechanistically, uses molecular oxygen inserting one oxygen atom into a substrate, and reducing the second into a water molecule, with two electrons provided by NADPH via cytochrome P450 reductase (CPR; NADPH--hemoprotein reductase) (By similarity).
Domains: p450 (PF00067)

## Reactions
reaction R04826 (experimental data)

## Associated metabolites
7alpha,12alpha-Dihydroxycholest-4-en-3-one; Bile acid

## Pathways
bile acid biosynthesis; PPAR signaling pathway (map03320); Primary bile acid biosynthesis (map00120)

## Gene Ontology
Biological process: bile acid biosynthetic process; positive regulation of intestinal cholesterol absorption
Cellular component: endoplasmic reticulum membrane; integral to membrane
Molecular function: 5beta-cholestane-3alpha,7alpha-diol 12alpha-hydroxylase activity; sterol 12-alpha-hydroxylase activity; iron ion binding; heme binding

## References
PMID 15489334, PMID 10051404, PMID 21183079, PMID 12393855, PMID 28377401